# SGSM1
Organism: Homo sapiens
Identifier: Q2NKQ1
Protein name: Small G protein signaling modulator 1

Regulation collected from pathway and interaction resources:
- Binding partners, no direction known: CETN1 [HINT, HuRI, IntAct; PMID 33961781, 25416956, 31515488, 32296183]; CETN2 [HINT, HuRI, IntAct; PMID 33961781, 35271311, 25416956, 32296183]; CETN3 [HINT, HuRI, IntAct; PMID 33961781, 25416956, 32296183]

Intercellular roles and location: intracellular